Pathway: S-adenosyl-L-methionine biosynthesis
Organism: Geotalea uraniireducens (strain Rf4) (Geobacter uraniireducens)

Class: Amino-acid biosynthesis

Sub-pathway: S-adenosyl-L-methionine from L-methionine
Step 1 of 1: S-adenosylmethionine synthase, gene metK (Gura_1332), UniProt A5GA66, EC 2.5.1.6
  L-methionine + ATP + H2O = S-adenosyl-L-methionine + phosphate + diphosphate [RHEA:21080]
  Cofactors: Mg(2+), K(+)
  Location: Cytoplasm
  Evidence for the pathway: by sequence model
